deoxycohumulone (cpd24711) in ModelSEED biochemistry

formula C20H28O4, charge 0, mass 332.0; SMILES CC(C)=CCc1c(O)c(CC=C(C)C)c(O)c(C(=O)C(C)C)c1O; InChIKey KKFIZYKKQLWBKH-UHFFFAOYSA-N

Synonyms: 2-methyl-1-[2,4,6-trihydroxy-3,5-bis(3-methylbut-2-en-1-yl)phenyl]propan-1-one; 3,5-Bis(3-methyl-2-butenyl)phlorisobutyrophenone; 3,5-diprenylphlorisobutyrophenone; diprenylphlorisobutyrophenone

MetaCyc CPD-7107; ChEBI 134353

Formed in:
- DMAPP + 4-prenylphlorisobutyrophenone => PPi + deoxycohumulone (rxn24460, EC 2.5.1.-)
Consumed in:
- O2 + H+ + deoxycohumulone => H2O + cohumulone (rxn24456)
- DMAPP + Geranyldiphosphate + deoxycohumulone <=> 2 PPi + H+ + Hyperforin (rxn25382)
- DMAPP + deoxycohumulone => PPi + H+ + colupulone (rxn41812)
- O2 + deoxycohumulone + Donor-H2 <=> H2O + Acceptor + cohumulone (rxn43670)